MNXR202892: reaction in the MetaNetX namespace

Reaction: (R)-carnitine (MNXM1105737) + a fatty acyl-CoA (MNXM1371183) = a fatty acyl-L-carnitine (MNXM1133727) + CoA (MNXM727276)
Not balanced or not checked.
Compounds:
- (R)-carnitine (MNXM1105737; chebi:16347), C7H15NO3, charge 0, SMILES C[N+](C)(C)C[C@H](O)CC(=O)[O-]
- a fatty acyl-CoA (MNXM1371183; chebi:77636), C22H31N7O17P3S*, charge -4, SMILES [*]C(=O)SCCNC(=O)CCNC(=O)[C@H](O)C(C)(C)COP(=O)([O-])OP(=O)([O-])OC[C@H]1O[C@@H](N2C=NC3=C2N=CN=C3N)[C@H](O)[C@@H]1OP(=O)([O-])[O-]
- a fatty acyl-L-carnitine (MNXM1133727; chebi:176910), C8H14NO4*, charge 0, SMILES [*]C(=O)O[C@H](CC(=O)[O-])C[N+](C)(C)C
- CoA (MNXM727276; chebi:57287), C21H32N7O16P3S, charge -4, SMILES CC(C)(COP(=O)([O-])OP(=O)([O-])OC[C@H]1O[C@@H](N2C=NC3=C2N=CN=C3N)[C@H](O)[C@@H]1OP(=O)([O-])[O-])[C@@H](O)C(=O)NCCC(=O)NCCS

The same reaction in each source database:
- Rhea 78751: a fatty acyl-CoA + (R)-carnitine = a fatty acyl-L-carnitine + CoA
